GluR1-GluR2 complex
Rattus norvegicus, CORUM

The results demonstrate a dominant role of the GluR2 subunit in signaling mediated by CaMKII at AMPARs.

Functions: cation transmembrane transporter activity; cation transport; ion channel activity; synaptic transmission; learning or memory
Cell line: hippocampal neurons
Purification: coimmunoprecipitation
Reference: PMID 15924137

Subunits (2):
- Gria1 (glutamate ionotropic receptor AMPA type subunit 1): Glutamate receptor 1
- Gria2 (glutamate ionotropic receptor AMPA type subunit 2): Glutamate receptor 2
